Bacterial Postbiotics as Promising Tools to Mitigate Cardiometabolic Diseases
Bacterial Postbiotics as Promising Tools to Mitigate Cardiometabolic Diseases. Fernando F. Anhê, et al. J Lipid Atheroscler. 2021 May;10(2):123-129. PMC8159759, F1

LPS, lipopolysaccharide; TMA, trimethylamine; TMAO, trimethylamine-N-oxide; RCT, reverse cholesterol transport; CD36, cluster of differentiation 36; SR-A1, scavenger receptor-A1; ROS, reactive oxygen species; NLRP3, nucleotide-binding oligomerization domain-like receptor family pyrin domain containing 3; NF-κB, nuclear factor-κB; TGF-β1, transforming growth factor-β1; NOD, nucleotide-binding oligomerization domain-containing; DAP, diaminopimelic; MDP, muramyl dipeptide; TLR, toll-like receptor; HDL, high-density lipoprotein.

Possible Homo sapiens genes, matched automatically to the figure's text: TLR4, NOD1, CD36, SRA1, NLRP3, SMAD3, TLR2, NOD2
